PKF115-584
Xenopus laevis, Comparative Toxicogenomics Database, MeSH C538949

Effects on cell and tissue processes:
- PKF115-584 inhibits the reaction [[CTNNB1 mRNA affects embryo development] which affects dorsal/ventral axis specification], in Embryo, Nonmammalian (PMID 14749129)
